Mechanisms of Plant-Derived Natural Products in the Treatment of Cervical Cancer
Potential Mechanisms of Plant-Derived Natural Products in the Treatment of Cervical Cancer. Meizhu He, et al. Biomolecules. 2021 Oct;11(10):1539. PMC8533981, F5

Mechanism of natural products against cervical cancer. Baicalein inhibits Cyclin D1 expression through downregulation of the Wnt/β-catenin pathway, which in turn inhibits cell proliferation. Genistein inhibits cell proliferation by activating the p38 MAPK pathway. It also induces apoptosis by inhibiting the PI3K/AKT-NF-κB pathway, which in turn induces apoptosis. Naringin promotes apoptosis by up-regulating the expression of Bax and caspase 3/8/9, which in turn promotes apoptosis. Kaempferol is pro-apoptotic by inhibiting PI3K/AKT and activating the p53 pathway. EGCG induces apoptosis by increasing ROS production and Bax/Bcl-2 expression. Berberine induces apoptosis by activating JNK and p53, while Curcumin promotes apoptosis by inducing Cyt c release, thereby downregulating the Ras/Raf pathway. Tanshinone IIA induces apoptosis through inhibition of AKT/mTOR and activation of the JNK pathway. Betulinic acid induces cell cycle arrest and apoptosis by activating caspase 9 and inhibiting the PI3K/AKT pathway. ↑: Upregulation, ↓: Downregulation.

Text mining of the figure suggests these Homo sapiens genes: CTNNB1, CCND1, BAX, MTOR
